Target: CASP1+NLRP1+PYCARD
Organism: Homo sapiens
Identifier: complex of P29466_Q9C000_Q9ULZ3

Regulation collected from pathway and interaction resources:
EIF2AK2 (Interferon-induced, double-stranded RNA-activated protein kinase) activates CASP1+NLRP1+PYCARD [SIGNOR; PMID 22801494]
ATF4 (Cyclic AMP-dependent transcription factor ATF-4) induces transcription of CASP1+NLRP1+PYCARD [SIGNOR; PMID 26086088]

Intercellular roles and location: intracellular